Tgs1 (MGI:MGI:2151797)
GO-CAM causal activity model. Organism: Mus musculus.

Annotated activities:
- Tgs1 has protein binding [PMID 12943661]
Other statements:
- Tgs1 (located in cytoplasm) [PMID 12943661]
- Tgs1 (located in nucleus) [PMID 12943661]